protein N-glycosylation (eukaryotic) initial steps

Organism: Saccharomyces cerevisiae S288C
Source: YeastCyc 27.5

Identifier: MANNOSYL-CHITO-DOLICHOL-BIOSYNTHESIS
Synonyms: mannosyl-chito-dolichol biosynthesis; eukaryotic N-linked glycosylation initial steps; dolichyl-diphosphooligosaccharide biosynthesis and attachment
Pathway class: Oligosaccharide Biosynthesis; Protein Glycosylation
Linked pathways: Glc3Man9(GlcNAc)2-[protein] -> protein N-glycosylation (yeast) processing in the ER; UDP-α-D-glucose -> UDP-α-D-glucose biosynthesis I; GDP-α-D-mannose -> GDP-mannose biosynthesis; a dolichyl phosphate -> dolichol and dolichyl phosphate biosynthesis
Evidence: experimental
References: PMID 11278778, 10336995, 9878760, 16100113, 15615718, 8472892, 3896128

Summary:
In eukaryotes, N-linked (asparagine-linked) glycosylation is the most common form of protein modification of secretory and membrane proteins, and is involved in a variety of cellular processes, such as protein folding, sorting and stability (reviewed in [PMID 15189166, 8472892, 3896128]). 

The initial steps of N-linked glycosylation, which are also known as the dolichol pathway of N-linked glycosylation, and lipid- and dolichol-linked oligosaccharide biosynthesis, involve the synthesis of a core oligosaccharide (glucosyl)3(mannosyl)9(N-acetylglucosamine)2, abbreviated, Glc3Man9GlcNAc2, on the lipid carrier, dolichol-pyrophosphate (Dol-PP) (reviewed in [PMID 9878760, 8472892, 3896128]). The ordered assembly of the core oligosaccharide is highly conserved throughout eukaryotic evolution. The assembly starts on the cytoplasmic side of the endoplasmic reticulum (ER), where N-acetylglucosamine-1-phosphate (GlcNAc-1-phosphate) is transferred from uridine 5'-diphospho-N-acetylglucosamine (UDP-GlcNAc) to dolichol-phosphate (Dol-P) followed by the addition of one N-acetylglucosamine (GlcNAc) and five mannose residues from UDP-GlcNAc and guanosine 5'-diphosphomannose (GDP-Man), respectively. The resulting lipid-linked precursor (Man5GlcNAc2-PP-Dol) is translocated "flipped" into the lumen of the ER by a flippase, which which is endoded by RFT1 in S. cerevisiae. Once in the lumen, the oligosaccharide is extended by four mannose and three glucose residues derived from dolichyl-phosphate-mannose (Dol-P-Man) and dolichyl-phosphate-glucose (Dol-P-Glc), respectively. The enzyme complex oligosaccharyltransferase (OST) transfers the preassembled oligosaccharide, Glc3Man9GlcNAc2, from the lipid carrier Dol-PP to selected asparagine residues of nascent polypeptides as the polypeptides pass into the lumen of the ER [PMID 11580295][PMID 9405463]. 

Once attached to the protein, the N-linked oligosaccharide is further modified by a series of trimming and elongation reactions beginning in the ER and ending in the late Golgi compartment [PMID 8054711]. In the ER, the oligosaccharide is trimmed of its 3 glucose residues and a specific mannose residue to form Man8GlcNAc2. The glucose residues are removed by glucosidases I and II, and in S. cerevisiae the mannose is removed by the alpha-1,2-mannosidase Mns1p, which is part of the editing mechanism that promotes the exit of correctly folded glycoproteins from the ER [PMID 9732283]. Once the four monosaccharides are removed, the glycoproteins are transported from the ER to the Golgi, where the yeast and mammalian pathways diverge [PMID 3304149].

The lipid-linked oligosaccharide biosynthetic pathway is of particular interest in humans, because defects in the glycosyltransferases involved lead to congenital disorders of glycosylation [PMID 11306275, 17024709].

Reaction steps:
1. a dolichyl phosphate + UDP-N-acetyl-α-D-glucosamine => N-acetyl-α-D-glucosaminyl-diphosphodolichol + UMP (EC 2.7.8.15; 2.7.8.15-RXN)
   enzyme: UDP-N-acetylglucosamine—dolichyl-phosphate N-acetylglucosaminephosphotransferase, encoded by ALG7 (YBR243C); activated by Mg2+; inhibited by UMP, a tunicamycin, UDP; Km a dolichyl phosphate 180 µM, UDP-N-acetyl-α-D-glucosamine 15 µM; evidence: experimental, PMID 6215245, 6316322. Note: Tunicamycin is a specific inhibitor of this enzyme in the pathway [PMID 6316322].
2. N-acetyl-α-D-glucosaminyl-diphosphodolichol + UDP-N-acetyl-α-D-glucosamine => N-acetyl-β-D-glucosaminyl-(1→4)-N-acetyl-α-D-glucosaminyl-diphosphodolichol + H+ + UDP (EC 2.4.1.141; 2.4.1.141-RXN)
   enzyme: N-acetylglucosaminyldiphosphodolichol N-acetylglucosaminyltransferase, encoded by ALG13 (YGL047W) + ALG14 (YBR070C); activated by Mg2+, Ca2+; inhibited by UDP (competitive); Km N-acetyl-α-D-glucosaminyl-diphosphodolichol 40 µM, UDP-N-acetyl-α-D-glucosamine 10 µM; evidence: experimental, PMID 6215245, 16100110, 15615718, 16100113. Note: The enzyme was partially purified from a solubilized membrane fraction. The pH optimum was between 6.0 and 8.0 [PMID 6215245].
3. N-acetyl-β-D-glucosaminyl-(1→4)-N-acetyl-α-D-glucosaminyl-diphosphodolichol + GDP-α-D-mannose => β-D-Man-(1→4)-β-D-GlcNAc-(1→4)-α-D-GlcNAc-diphosphodolichol + H+ + GDP (EC 2.4.1.142; 2.4.1.142-RXN)
   enzyme: chitobiosyldiphosphodolichol β-mannosyltransferase, encoded by ALG1 (YBR110W); activated by Mg2+; inhibited by GMP, GDP; Km β-D-Man-(1→4)-β-D-GlcNAc-(1→4)-α-D-GlcNAc-diphosphodolichol 17 µM, GDP-α-D-mannose 7 µM; evidence: experimental, PMID 6215245, 6368538. Note: The enzyme was partially purified from a solubilized membrane fraction [PMID 6215245]. Production of mannosyl-(N-acetylglucosaminyl)2-diphosphodolichol was shown in an E. coli expression system [PMID 6368538].
4. β-D-Man-(1→4)-β-D-GlcNAc-(1→4)-α-D-GlcNAc-diphosphodolichol + GDP-α-D-mannose => α-D-Man-(1→3)-β-D-Man-(1→4)-β-D-GlcNAc-(1→4)-α-D-GlcNAc-diphosphodolichol + H+ + GDP (EC 2.4.1.132; RXN-5462)
   enzyme: GDP-Man:Man1GlcNAc2-PP-dolichol α-1,3-mannosyltransferase, encoded by ALG2 (YGL065C); evidence: experimental, PMID 16878994
5. α-D-Man-(1→3)-β-D-Man-(1→4)-β-D-GlcNAc-(1→4)-α-D-GlcNAc-diphosphodolichol + GDP-α-D-mannose => α-D-Man-(1→3)-[α-D-Man-(1→6)]-α-D-Man-(1→4)-β-D-GlcNAc-(1→4)-α-D-GlcNAc-diphosphodolichol + H+ + GDP (EC 2.4.1.257; RXN-5463)
   enzyme: GDP-Man:Man2GlcNAc2-PP-dolichol α-1,6-mannosyltransferase, encoded by ALG2 (YGL065C); evidence: experimental, PMID 16878994
6. α-D-Man-(1→3)-[α-D-Man-(1→6)]-α-D-Man-(1→4)-β-D-GlcNAc-(1→4)-α-D-GlcNAc-diphosphodolichol + 2 GDP-α-D-mannose => α-D-Man-(1→2)-α-D-Man-(1→2)-α-D-Man-(1→3)-[α-D-Man-(1→6)]-β-D-Man-(1→4)-β-D-GlcNAc-(1→4)-α-D-GlcNAc-diphosphodolichol + 2 GDP + 2 H+ (EC 2.4.1.131; RXN-5464)
   enzyme: Kre Two Related, encoded by KTR5 (YNL029C), KTR2 (YKR061W)
   enzyme: mannosyltransferase, encoded by YUR1 (YJL139C), KTR7 (YIL085C)
   enzyme: DP-Man:Man3GlcNAc2-PP-dolichol α-1,2-mannosyltransferase, encoded by ALG11 (YNL048W); evidence: experimental, PMID 16878994. Note: It has been shown that the product of Alg11 is specific for its proposed substrates in the pathway [PMID 16878994].
7. α-D-Man-(1→2)-α-D-Man-(1→2)-α-D-Man-(1→3)-[α-D-Man-(1→6)]-β-D-Man-(1→4)-β-D-GlcNAc-(1→4)-α-D-GlcNAc-diphosphodolichol [in] => α-D-Man-(1→2)-α-D-Man-(1→2)-α-D-Man-(1→3)-[α-D-Man-(1→6)]-β-D-Man-(1→4)-β-D-GlcNAc-(1→4)-α-D-GlcNAc-diphosphodolichol [out] (RXN-16592)
   no enzyme is linked to this step in the database
8. a dolichyl phosphate + GDP-α-D-mannose => a dolichyl β-D-mannosyl phosphate + GDP (EC 2.4.1.83; 2.4.1.83-RXN)
   enzyme: dolichyl-phosphate mannose synthase, encoded by DPM1 (YPR183W); activated by Mg2+; inhibited by N-ethylmaleimide, amphomycin; Km GDP-α-D-mannose 1.5 µM, a dolichyl phosphate 10.7 µM; evidence: experimental, PMID 10891068, 8344954, 8226966, 6951194. Note: The active site residues of this enzyme have been analyzed using fluorescent resonance energy transfer [PMID 10891068]. Mutation analysis has shown that the hydrophobic domain is not essential for enzyme activity, or growth of yeast [PMID 8344954]. The enzyme has been expressed in E. coli and purified [PMID 8226966]. A partially purified enzyme was shown to require divalent metal ions such as Mg2+ [PMID 6951194, 6989607].
9. a dolichyl β-D-mannosyl phosphate [in] => a dolichyl β-D-mannosyl phosphate [out] (RXN-16594)
   no enzyme is linked to this step in the database
10. α-D-Man-(1→2)-α-D-Man-(1→2)-α-D-Man-(1→3)-[α-D-Man-(1→6)]-β-D-Man-(1→4)-β-D-GlcNAc-(1→4)-α-D-GlcNAc-diphosphodolichol + a dolichyl β-D-mannosyl phosphate => α-D-Man-(1→2)-α-D-Man-(1→2)-α-D-Man-(1→3)-[α-D-Man-(1→3)-α-D-Man-(1→6)]-β-D-Man-(1→4)-β-D-GlcNAc-(1→4)-α-D-GlcNAc-diphosphodolichol + a dolichyl phosphate + H+ (EC 2.4.1.258; RXN-5466)
   enzyme: dolichyl-P-Man:Man5GlcNAc2-PP-dolichol α-1,3-mannosyltransferase, encoded by ALG3 (YBL082C); evidence: experimental, PMID 6369318, 2005096, 11308030. Note: ALG3 mutants accumulated (mannosyl)5-(N-acetylglucosaminyl)2-diphosphodolichol [PMID 6369318, 2005096]. Mannosyl transfer specifically to (mannosyl)5-(N-acetylglucosaminyl)2-diphosphodolichol by this enzyme was shown. This reaction was shown to be independent of divalent cations. After immunoprecipitation of the ALG3 protein, it was shown to exclusively catalyze the conversion of (mannosyl)5-(N-acetylglucosaminyl)2-diphosphodolichol to (mannosyl)6-(N-acetylglucosaminyl)2-diphosphodolichol [PMID 11308030].
   follows step 7
11. α-D-Man-(1→2)-α-D-Man-(1→2)-α-D-Man-(1→3)-[α-D-Man-(1→3)-α-D-Man-(1→6)]-β-D-Man-(1→4)-β-D-GlcNAc-(1→4)-α-D-GlcNAc-diphosphodolichol + a dolichyl β-D-mannosyl phosphate => α-D-Man-(1→2)-α-D-Man-(1→2)-α-D-Man-(1→3)-[α-D-Man-(1→2)-α-D-Man-(1→3)-α-D-Man-(1→6)]-β-D-Man-(1→4)-β-D-GlcNAc-(1→4)-α-D-GlcNAc-diphosphodolichol + a dolichyl phosphate + H+ (EC 2.4.1.259; RXN-5467)
   enzyme: (mannosyl)6-(N-acetylglucosaminyl)2-diphosphodolichol:dolichyl β-D-mannosyl phosphate mannosyl transferase, encoded by ALG9 (YNL219C); evidence: experimental, PMID 11278778, 10660594, 8692962, 15987956. Note: ALG9 mutants accumulate (mannosyl)6-(N-acetylglucosaminyl)2-diphosphodolichol [PMID 10660594, 8692962].  The Alg9 gene product is involved in the addition of the seventh and ninth mannose to the lipid-linked oligosaccharide chain [PMID 15987956].
12. α-D-Man-(1→2)-α-D-Man-(1→2)-α-D-Man-(1→3)-[α-D-Man-(1→2)-α-D-Man-(1→3)-α-D-Man-(1→6)]-β-D-Man-(1→4)-β-D-GlcNAc-(1→4)-α-D-GlcNAc-diphosphodolichol + a dolichyl β-D-mannosyl phosphate => α-D-Man-a-(1→2)-α-D-Man-(1→2)-α-D-Man-(1→3)-[α-D-Man-(1→2)-α-D-Man-(1→3)-[α-D-Man-(1→6)]-α-D-Man-(1→6)]-β-D-Man-(1→4)-β-D-GlcNAc-(1→4)-α-D-GlcNAc-diphosphodolichol + a dolichyl phosphate + H+ (EC 2.4.1.260; RXN-5468)
   enzyme: dolichyl-P-Man:Man7GlcNAc2-PP-dolichol α-1,6-mannosyltransferase, encoded by ALG12 (YNR030W); evidence: experimental, PMID 10336995. Note: ALG12 mutants accumulate lipid-linked (mannosyl)7-(N-acetylglucosaminyl)2-diphosphodolichol which contains the α-1,3-α-1,2 di-mannose branch. It therefore likely encodes the α-1,6 mannosyltransferase [PMID 10336995].
13. α-D-Man-a-(1→2)-α-D-Man-(1→2)-α-D-Man-(1→3)-[α-D-Man-(1→2)-α-D-Man-(1→3)-[α-D-Man-(1→6)]-α-D-Man-(1→6)]-β-D-Man-(1→4)-β-D-GlcNAc-(1→4)-α-D-GlcNAc-diphosphodolichol + a dolichyl β-D-mannosyl phosphate => α-D-Man-(1→2)-α-D-Man-(1→2)-α-D-Man-(1→3)-[α-D-Man-(1→2)-α-D-Man-(1→3)-[α-D-Man-(1→2)-α-D-Man-(1→6)]-α-D-Man-(1→6)]-β-D-Man-(1→4)-β-D-GlcNAc-(1→4)-α-D-GlcNAc-diphosphodolichol + a dolichyl phosphate + H+ (EC 2.4.1.261; RXN-5469)
   enzyme: (mannosyl)8-(N-acetylglucosaminyl)2-diphosphodolichol:dolichyl β-D-mannosyl phosphate mannosyl transferase, encoded by ALG9 (YNL219C); evidence: experimental, PMID 15987956. Note: The Alg9 gene product is involved in the addition of the seventh and ninth mannose to the lipid-linked oligosaccharide chain [PMID 15987956].
14. a dolichyl phosphate + UDP-α-D-glucose => a dolichyl β-D-glucosyl phosphate + UDP (EC 2.4.1.117; 2.4.1.117-RXN)
   enzyme: UDP-glucose:dolichyl-phosphate glucosyltransferase, encoded by ALG5 (YPL227C); evidence: experimental, PMID 8076653, 2138781. Note: Enzyme activity has been demonstrated in yeast microsomal membrane preparations and in E. coli lysates [PMID 8076653, 2138781].
15. a dolichyl β-D-glucosyl phosphate [in] => a dolichyl β-D-glucosyl phosphate [out] (RXN-16593)
   no enzyme is linked to this step in the database
16. α-D-Man-(1→2)-α-D-Man-(1→2)-α-D-Man-(1→3)-[α-D-Man-(1→2)-α-D-Man-(1→3)-[α-D-Man-(1→2)-α-D-Man-(1→6)]-α-D-Man-(1→6)]-β-D-Man-(1→4)-β-D-GlcNAc-(1→4)-α-D-GlcNAc-diphosphodolichol + a dolichyl β-D-glucosyl phosphate => α-D-Glc-(1→3)-α-D-Man-(1→2)-α-D-Man-(1→2)-α-D-Man-(1→3)-[α-D-Man-(1→2)-α-D-Man-(1→3)-[α-D-Man-(1→2)-α-D-Man-(1→6)]-α-D-Man-(1→6)]-β-D-Man-(1→4)-β-D-GlcNAc-(1→4)-α-D-GlcNAc-diphosphodolichol + a dolichyl phosphate + H+ (EC 2.4.1.267; RXN-5470)
   enzyme: (mannosyl)9-(N-acetylglucosaminyl)2-diphosphodolichol glucosyltransferase, encoded by ALG6 (YOR002W); evidence: experimental, PMID 8877369, 6369318. Note: ALG6 mutants accumulate (mannosyl)9-(N-acetylglucosaminyl)2-diphosphodolichol [PMID 8877369, 6369318].
   follows step 13
17. α-D-Glc-(1→3)-α-D-Man-(1→2)-α-D-Man-(1→2)-α-D-Man-(1→3)-[α-D-Man-(1→2)-α-D-Man-(1→3)-[α-D-Man-(1→2)-α-D-Man-(1→6)]-α-D-Man-(1→6)]-β-D-Man-(1→4)-β-D-GlcNAc-(1→4)-α-D-GlcNAc-diphosphodolichol + a dolichyl β-D-glucosyl phosphate => α-D-Glc-(1→3)-α-D-Glc-(1→3)-α-D-Man-(1→2)-α-D-Man-(1→2)-α-D-Man-(1→3)-[α-D-Man-(1→2)-α-D-Man-(1→3)-[α-D-Man-(1→2)-α-D-Man-(1→6)]-α-D-Man-(1→6)]-β-D-Man-(1→4)-β-D-GlcNAc-(1→4)-α-D-GlcNAc-diphosphodolichol + a dolichyl phosphate + H+ (EC 2.4.1.265; RXN-5471)
   enzyme: (glucosyl)-(mannosyl)9-(N-acetylglucosaminyl)2-diphosphodolichol glucosyltransferase, encoded by ALG8 (YOR067C); evidence: experimental, PMID 3536907. Note: ALG8 mutants accumulate (glucosyl)-(mannosyl)9-(N-acetylglucosaminyl)2-diphosphodolichol [PMID 3536907].
18. α-D-Glc-(1→3)-α-D-Glc-(1→3)-α-D-Man-(1→2)-α-D-Man-(1→2)-α-D-Man-(1→3)-[α-D-Man-(1→2)-α-D-Man-(1→3)-[α-D-Man-(1→2)-α-D-Man-(1→6)]-α-D-Man-(1→6)]-β-D-Man-(1→4)-β-D-GlcNAc-(1→4)-α-D-GlcNAc-diphosphodolichol + a dolichyl β-D-glucosyl phosphate => α-D-Glc-(1→2)-α-D-Glc-(1→3)-α-D-Glc-(1→3)-α-D-Man-(1→2)-α-D-Man-(1→2)-α-D-Man-(1→3)-[α-D-Man-(1→2)-α-D-Man-(1→3)-[α-D-Man-(1→2)-α-D-Man-(1→6)]-α-D-Man-(1→6)]-β-D-Man-(1→4)-β-D-GlcNAc-(1→4)-α-D-GlcNAc-diphosphodolichol + a dolichyl phosphate + H+ (EC 2.4.1.256; RXN-5472)
   enzyme: dolichyl-P-Glc:Glc2Man9GlcNAc2-PP-dolichol α-1,2-glucosyltransferase, encoded by ALG10 (YGR227W); evidence: experimental, PMID 9597543. Note: ALG10 mutants accumulate (glucosyl)2-(mannosyl)9-(N-acetylglucosaminyl)2-diphosphodolichol. Assay of enzyme activity in microsomal membrane preparations showed dependence on the concentration of this substrate, and specificity for this substrate. The activity was also dependent on dolichyl β-D-glucosyl phosphate [PMID 9597543].
19. α-D-Glc-(1→2)-α-D-Glc-(1→3)-α-D-Glc-(1→3)-α-D-Man-(1→2)-α-D-Man-(1→2)-α-D-Man-(1→3)-[α-D-Man-(1→2)-α-D-Man-(1→3)-[α-D-Man-(1→2)-α-D-Man-(1→6)]-α-D-Man-(1→6)]-β-D-Man-(1→4)-β-D-GlcNAc-(1→4)-α-D-GlcNAc-diphosphodolichol + a [protein]-L-asparagine => a dolichyl diphosphate + Glc3Man9(GlcNAc)2-[protein] [in] + H+ [in] (EC 2.4.99.18; 2.4.1.119-RXN)
   enzyme: dolichyl-diphospho-oligosaccharide-protein glycosyltransferase, gene not recorded; evidence: experimental, PMID 7018901, 8175708
   enzyme: dolichyl-diphospho-oligosaccharide-protein glycosyltransferase, encoded by STT3 (YGL022W) + WBP1 (YEL002C) + SWP1 (YMR149W) + OST6 (YML019W) + OST5 (YGL226C-A) + OST4 (YDL232W) + OST3 (YOR085W) + OST2 (YOR103C) + OST1 (YJL002C); cofactors: Mn2+; evidence: experimental, PMID 7018901, 8175708

Genes (29): ALG7, ALG13, ALG14, ALG1, ALG2, KTR5, KTR2, YUR1, KTR7, ALG11, DPM1, ALG3, ALG9, ALG12, ALG5, ALG6, ALG8, DIE2, STT3, WBP1, SWP1, OST6, OST5, OST4, OST3, OST2, OST1, KTR6, KTR4
